Protein: RGCC (regulator of cell cycle)
Species: Homo sapiens
Database: PhosphoSitePlus regulatory sites
Protein type: Cell cycle regulation; Protein kinase, regulatory subunit
UniProt: Q9H4X1-2

Modified sites with a known effect (1):
- T91 phosphorylation: ALLSATVtPQKAKLG | domain RGCC | process: cell cycle regulation; cell growth, induced | PMID 35462050
